EC 3.4.15.1: peptidyl-dipeptidase A (BRENDA) (part 6 of 18)
Reaction: release of a C-terminal dipeptide, oligopeptide-/-Xaa-Yaa, when Xaa is not Pro, and Yaa is neither Asp nor Glu. Thus, conversion of angiotensin I to angiotensin II, with increase in vasoconstrictor activity, but no action on angiotensin II
IC50 in Homo sapiens: 0.00076 mM for [Co-EDTA]1--lisinopril (with Abz-LFK(Dnp)-OH (C-domain), pH 7.4, 37°C) [Hocharoen 2013]; 0.00078 mM for [Fe-DOTA]0-lisinopril (with Abz-LFK(Dnp)-OH (C-domain), pH 7.4, 37°C) [Hocharoen 2013]; 0.00083 mM for [Ni-DOTA]1--lisinopril (with Abz-LFK(Dnp)-OH (C-domain), pH 7.4, 37°C) [Hocharoen 2013]; 0.0009 mM for [Ni-EDTA]1--lisinopril (with Abz-LFK(Dnp)-OH (C-domain), pH 7.4, 37°C) [Hocharoen 2013]; 0.0013 mM for [Ni-GGH]0-lisinopril (with Abz-SDK(Dnp)P-OH (N-domain), pH 7.4, 37°C) [Hocharoen 2013]; 0.0021 mM for [Cu-EDTA]1--lisinopril (with Abz-SDK(Dnp)P-OH (N-domain), pH 7.4, 37°C) [Hocharoen 2013]; 0.0023 mM for [Cu-GGH]0-lisinopril (with Abz-SDK(Dnp)P-OH (N-domain), pH 7.4, 37°C) [Hocharoen 2013]; 0.0023 mM for [Cu-DOTA]1--lisinopril (with Abz-SDK(Dnp)P-OH (N-domain), pH 7.4, 37°C) [Hocharoen 2013]; 0.0027 mM for [DOTA]1--lisinopril (with Abz-SDK(Dnp)P-OH (N-domain), pH 7.4, 37°C) [Hocharoen 2013]; 0.0027 mM for [Fe-DOTA]0-lisinopril (with Abz-SDK(Dnp)P-OH (N-domain), pH 7.4, 37°C) [Hocharoen 2013]; 0.0029 mM for [Co-DOTA]1--lisinopril (with Abz-SDK(Dnp)P-OH (N-domain), pH 7.4, 37°C) [Hocharoen 2013]; 0.0033 mM for [Ni-DOTA]1--lisinopril (with Abz-SDK(Dnp)P-OH (N-domain), pH 7.4, 37°C) [Hocharoen 2013]; 0.0034 mM for [Co-EDTA]1--lisinopril (with Abz-SDK(Dnp)P-OH (N-domain), pH 7.4, 37°C) [Hocharoen 2013]; 0.0034 mM for [Ni-EDTA]1--lisinopril (with Abz-SDK(Dnp)P-OH (N-domain), pH 7.4, 37°C) [Hocharoen 2013]
KM in Homo sapiens: 0.016 mM for angiotensin I (recombinant enzyme) [Wei 1991]; 0.136 mM for 2-furanacryloyl-Phe-Gly-Gly (wild-type enzyme) [Wei 1991]; 0.174 mM for 2-furanacryloyl-Phe-Gly-Gly (recombinant enzyme) [Wei 1991]; 1.54 mM for hippuryl-His-Leu (recombinant enzyme) [Wei 1991]; 1.61 mM for hippuryl-His-Leu (wild-type enzyme) [Wei 1991]; 0.6 mM for benzoyl-Gly-Phe-Arg [Stewart 1981]; 1.3 mM for benzoyl-Gly-His-Leu [Stewart 1981]; 6.2 mM for benzoyl-Gly-Gly-Gly [Stewart 1981]; 1.9 mM for hippuryl-His-Leu [Takeuchi 1989]; Km for angiotensin I as a function of pH [Ehlers 1988]; 0.21 mM for angiotensin I (pH 7.5, 0.2 mM NaCl) [Ehlers 1988]; 0.42 mM for angiotensin I (pH 9.0, 0.5 mM NaCl) [Ehlers 1988]; 0.54 mM for angiotensin I (pH 6.0, without NaCl) [Ehlers 1988]; 0.125 mM for N-benzyloxycarbonyl-L-Phe-L-His-L-Leu [Sakharov 1987a]; 5 mM for hippuryl-L-His-L-Leu [Sakharov 1987a]; 0.01 mM for angiotensin I [Sakharov 1987b]; 1.2 mM for benzoyl-Gly-His-Leu [Sakharov 1987b]; 0.062 mM for angiotensin I (lung enzyme) [Ehlers 1986]; 0.076 mM for angiotensin I (kidney enzyme) [Ehlers 1986]; 1.7 mM for hippuryl-His-Leu (enzyme from kidney) [Ehlers 1986]; 1.9 mM for hippuryl-His-Leu (enzyme from lung) [Ehlers 1986]; 0.0004 mM for bradykinin [Erdös 1985]; 0.002 mM for Arg-Pro-Lys-Pro-Gln-Gln-Phe-Phe-Gly-Leu-Met [Erdös 1985]; 0.014 mM for neurotensin [Erdös 1985]; 0.025 mM for Substance P [Erdös 1985]; 1 mM for Leu5-enkephalin [Erdös 1985]; 1 mM for Met5-enkephalin [Erdös 1985]; 2 mM for hippuryl-His-Leu [Takada 1981]; 0.071 mM for angiotensin I [Harris 1981]; 1 mM for hippuryl-His-Leu (Tris-NaCl buffer) [Harris 1981]; 3 mM for hippuryl-His-Leu (phosphosaline buffer) [Harris 1981]; 0.6 mM for hippuryl-His-Leu (100 mM borate/sodium carbonate buffer, pH 7.8) [Nishimura 1978]; 1.1 mM for hippuryl-His-Leu (10 mM potassium phosphate buffer, pH 8.3, enzyme form I, II, and III) [Nishimura 1978, Nishimura 1977]; Km-values of underglycosylated mutant enzymes [Gordon 2003]; 2.7 mM for hippuryl-His-Leu [Gordon 2003]; 0.00006 mM for o-aminobenzoyl-GFSPFQQ-(N-2,4-dinitrophenyl)ethylenediamine (pH 8.0, 37°C, N-domain) [Araujo 2000]; 0.0007 mM for o-aminobenzoyl-GFSPFRS-(N-2,4-dinitrophenyl)ethylenediamine (pH 8.0, 37°C, wild-type enzyme) [Araujo 2000]; 0.0007 mM for o-aminobenzoyl-GFSPFRF-(N-2,4-dinitrophenyl)ethylenediamine (pH 8.0, 37°C, N-domain) [Araujo 2000]; 0.0009 mM for o-aminobenzoyl-GFSPFRN-(N-2,4-dinitrophenyl)ethylenediamine (pH 8.0, 37°C, wild-type enzyme) [Araujo 2000]
KM in Homo sapiens: 0.0009 mM for o-aminobenzoyl-GFSPFRR-(N-2,4-dinitrophenyl)ethylenediamine (pH 8.0, 37°C, wild-type enzyme) [Araujo 2000]; 0.0009 mM for o-aminobenzoyl-GFSPFQQ-(N-2,4-dinitrophenyl)ethylenediamine (pH 8.0, 37°C, C-domain) [Araujo 2000]; 0.001 mM for o-aminobenzoyl-GFSPFAQ-(N-2,4-dinitrophenyl)ethylenediamine (pH 8.0, 37°C, N-domain) [Araujo 2000]; 0.0011 mM for o-aminobenzoyl-GFSPFQQ-(N-2,4-dinitrophenyl)ethylenediamine (pH 8.0, 37°C, wild-type enzyme) [Araujo 2000]; 0.0011 mM for o-aminobenzoyl-GFSPFRF-(N-2,4-dinitrophenyl)ethylenediamine (pH 8.0, 37°C, C-domain) [Araujo 2000]; 0.0013 mM for o-aminobenzoyl-GFSPFRA-(N-2,4-dinitrophenyl)ethylenediamine (pH 8.0, 37°C, wild-type enzyme) [Araujo 2000]; 0.0013 mM for o-aminobenzoyl-GFSPFAQ-(N-2,4-dinitrophenyl)ethylenediamine (pH 8.0, 37°C, wild-type enzyme) [Araujo 2000]; 0.0014 mM for o-aminobenzoyl-GFSPFRF-(N-2,4-dinitrophenyl)ethylenediamine (pH 8.0, 37°C, wild-type enzyme) [Araujo 2000]; 0.0014 mM for o-aminobenzoyl-GFSPFRA-(N-2,4-dinitrophenyl)ethylenediamine (pH 8.0, 37°C, C-domain) [Araujo 2000]; 0.0014 mM for o-aminobenzoyl-GFSPFRR-(N-2,4-dinitrophenyl)ethylenediamine (pH 8.0, 37°C, C-domain) [Araujo 2000]; 0.0014 mM for o-aminobenzoyl-GFSPFRI-(N-2,4-dinitrophenyl)ethylenediamine (pH 8.0, 37°C, N-domain) [Araujo 2000]; 0.0014 mM for o-aminobenzoyl-GFSPFRR-(N-2,4-dinitrophenyl)ethylenediamine (pH 8.0, 37°C, N-domain) [Araujo 2000]; 0.0015 mM for o-aminobenzoyl-GFSPFRI-(N-2,4-dinitrophenyl)ethylenediamine (pH 8.0, 37°C, wild-type enzyme) [Araujo 2000]; 0.0016 mM for o-aminobenzoyl-GFSPFRQ-(N-2,4-dinitrophenyl)ethylenediamine (pH 8.0, 37°C, wild-type enzyme) [Araujo 2000]; 0.0016 mM for o-aminobenzoyl-GFSPFEQ-(N-2,4-dinitrophenyl)ethylenediamine (pH 8.0, 37°C, wild-type enzyme) [Araujo 2000]; 0.0018 mM for o-aminobenzoyl-GFSPFRA-(N-2,4-dinitrophenyl)ethylenediamine (pH 8.0, 37°C, N-domain) [Araujo 2000]; 0.002 mM for o-aminobenzoyl-GFSPFAQ-(N-2,4-dinitrophenyl)ethylenediamine (pH 8.0, 37°C, C-domain) [Araujo 2000]; 0.0021 mM for o-aminobenzoyl-GFSPFLQ-(N-2,4-dinitrophenyl)ethylenediamine (pH 8.0, 37°C, wild-type enzyme) [Araujo 2000]; 0.0021 mM for o-aminobenzoyl-GFSPFSQ-(N-2,4-dinitrophenyl)ethylenediamine (pH 8.0, 37°C, C-domain) [Araujo 2000]; 0.0023 mM for o-aminobenzoyl-GFSPFSQ-(N-2,4-dinitrophenyl)ethylenediamine (pH 8.0, 37°C, N-domain) [Araujo 2000]; 0.0024 mM for o-aminobenzoyl-GFSPFRI-(N-2,4-dinitrophenyl)ethylenediamine (pH 8.0, 37°C, C-domain) [Araujo 2000]; 0.0024 mM for o-aminobenzoyl-GFSPFFQ-(N-2,4-dinitrophenyl)ethylenediamine (pH 8.0, 37°C, N-domain) [Araujo 2000]
KM in Homo sapiens: 0.0025 mM for o-aminobenzoyl-GFSPFSQ-(N-2,4-dinitrophenyl)ethylenediamine (pH 8.0, 37°C, wild-type enzyme) [Araujo 2000]; 0.0026 mM for o-aminobenzoyl-GFSPFFQ-(N-2,4-dinitrophenyl)ethylenediamine (pH 8.0, 37°C, wild-type enzyme) [Araujo 2000]; 0.0027 mM for o-aminobenzoyl-FRK-(dinitrophenyl)-P-OH (pH 8.0, 37°C, C-domain) [Araujo 2000]; 0.003 mM for o-aminobenzoyl-GFSPFRS-(N-2,4-dinitrophenyl)ethylenediamine (pH 8.0, 37°C, C-domain) [Araujo 2000]; 0.003 mM for o-aminobenzoyl-GFSPFRS-(N-2,4-dinitrophenyl)ethylenediamine (pH 8.0, 37°C, N-domain) [Araujo 2000]; 0.003 mM for o-aminobenzoyl-GFSPFRQ-(N-2,4-dinitrophenyl)ethylenediamine (pH 8.0, 37°C, N-domain) [Araujo 2000]; 0.003 mM for o-aminobenzoyl-GFSPFLQ-(N-2,4-dinitrophenyl)ethylenediamine (pH 8.0, 37°C, N-domain) [Araujo 2000]; 0.0031 mM for o-aminobenzoyl-TRK-(dinitrophenyl)-P-OH (pH 8.0, 37°C, N-domain) [Araujo 2000]; 0.0033 mM for o-aminobenzoyl-GFSPFRN-(N-2,4-dinitrophenyl)ethylenediamine (pH 8.0, 37°C, C-domain) [Araujo 2000]; 0.0034 mM for o-aminobenzoyl-GFSPFLQ-(N-2,4-dinitrophenyl)ethylenediamine (pH 8.0, 37°C, C-domain) [Araujo 2000]; 0.0034 mM for o-aminobenzoyl-FRK-(dinitrophenyl)-P-OH (pH 8.0, 37°C, N-domain) [Araujo 2000]; 0.0037 mM for o-aminobenzoyl-GFSPFFQ-(N-2,4-dinitrophenyl)ethylenediamine (pH 8.0, 37°C, C-domain) [Araujo 2000]; 0.004 mM for o-aminobenzoyl-FRK-(dinitrophenyl)-P-OH (pH 8.0, 37°C, wild-type enzyme) [Araujo 2000]; 0.0047 mM for o-aminobenzoyl-YRK-(dinitrophenyl)-P-OH (pH 8.0, 37°C, C-domain) [Araujo 2000]; 0.005 mM for o-aminobenzoyl-GFSPFRN-(N-2,4-dinitrophenyl)ethylenediamine (pH 8.0, 37°C, N-domain) [Araujo 2000]; 0.005 mM for o-aminobenzoyl-YRK-(dinitrophenyl)-P-OH (pH 8.0, 37°C, N-domain) [Araujo 2000]; 0.0051 mM for o-aminobenzoyl-YRK-(dinitrophenyl)-P-OH (pH 8.0, 37°C, wild-type enzyme) [Araujo 2000]; 0.0051 mM for o-aminobenzoyl-YDK-(dinitrophenyl)-P-OH (pH 8.0, 37°C, N-domain) [Araujo 2000]; 0.006 mM for o-aminobenzoyl-GFSPFRQ-(N-2,4-dinitrophenyl)ethylenediamine (pH 8.0, 37°C, C-domain) [Araujo 2000]; 0.0074 mM for o-aminobenzoyl-TRK-(dinitrophenyl)-P-OH (pH 8.0, 37°C, C-domain) [Araujo 2000]; 0.0102 mM for o-aminobenzoyl-TRK-(dinitrophenyl)-P-OH (pH 8.0, 37°C, wild-type enzyme) [Araujo 2000]; 0.011 mM for o-aminobenzoyl-FDK-(dinitrophenyl)-P-OH (pH 8.0, 37°C, wild-type enzyme) [Araujo 2000]; 0.0111 mM for o-aminobenzoyl-YDK-(dinitrophenyl)-P-OH (pH 8.0, 37°C, wild-type enzyme) [Araujo 2000]; 0.0144 mM for o-aminobenzoyl-SRK-(dinitrophenyl)-P-OH (pH 8.0, 37°C, N-domain) [Araujo 2000]
KM in Homo sapiens: 0.0148 mM for o-aminobenzoyl-SRK-(dinitrophenyl)-P-OH (pH 8.0, 37°C, wild-type enzyme) [Araujo 2000]; 0.015 mM for o-aminobenzoyl-YDK-(dinitrophenyl)-P-OH (pH 8.0, 37°C, C-domain) [Araujo 2000]; 0.0154 mM for o-aminobenzoyl-TDK-(dinitrophenyl)-P-OH (pH 8.0, 37°C, wild-type enzyme) [Araujo 2000]; 0.0157 mM for o-aminobenzoyl-TDK-(dinitrophenyl)-P-OH (pH 8.0, 37°C, N-domain) [Araujo 2000]; 0.017 mM for o-aminobenzoyl-SDK-(dinitrophenyl)-P-OH (pH 8.0, 37°C, wild-type enzyme) [Araujo 2000]; 0.0187 mM for o-aminobenzoyl-FDK-(dinitrophenyl)-P-OH (pH 8.0, 37°C, N-domain) [Araujo 2000]; 0.022 mM for o-aminobenzoyl-SDK-(dinitrophenyl)-P-OH (pH 8.0, 37°C, N-domain) [Araujo 2000]; 0.0229 mM for o-aminobenzoyl-SRK-(dinitrophenyl)-P-OH (pH 8.0, 37°C, C-domain) [Araujo 2000]; 0.0248 mM for o-aminobenzoyl-FDK-(dinitrophenyl)-P-OH (pH 8.0, 37°C, C-domain) [Araujo 2000]; 0.032 mM for o-aminobenzoyl-SDK-(dinitrophenyl)-P-OH (pH 8.0, 37°C, C-domain) [Araujo 2000]; 0.0609 mM for o-aminobenzoyl-TDK-(dinitrophenyl)-P-OH (pH 8.0, 37°C, C-domain) [Araujo 2000]; 0.0069 mM for NKLKPSQWISL (pH 7.0, N-domain) [Hens 2002]; 0.0157 mM for LEQIYHL (pH 7.0, N-domain) [Hens 2002]; 0.017 mM for NKLKPSQWISL (pH 7.0, somatic enzyme) [Hens 2002]; 0.0347 mM for LEQIYHL (pH 7.0, somatic enzyme) [Hens 2002]; 0.0622 mM for NKLKPSQWI (pH 7.0, N-domain) [Hens 2002]; 0.0753 mM for NKLKPSQ (pH 7.0, N-domain) [Hens 2002]; 0.0815 mM for NKLKPSQWI (pH 7.0, somatic enzyme) [Hens 2002]; 0.0905 mM for NKLKPSQ (pH 7.0, somatic enzyme) [Hens 2002]; 0.108 mM for SLKPSNWLTPSE (pH 7.0, N-domain) [Hens 2002]; 0.1367 mM for NKLKPSQWISLSD (pH 7.0, somatic enzyme) [Hens 2002]; 0.1505 mM for NKLKPSQWISL (pH 7.0, C-domain) [Hens 2002]; 0.1592 mM for LEQIYHL (pH 7.0, C-domain) [Hens 2002]; 0.2314 mM for NKLKPSQWISLSD (pH 7.0, N-domain) [Hens 2002]; 0.3117 mM for SLKPSNWLTPSE (pH 7.0, somatic enzyme) [Hens 2002]; 0.5237 mM for NKLKPSQWI (pH 7.0, C-domain) [Hens 2002]; 0.6738 mM for NKLKPSQWISLSD (pH 7.0, C-domain) [Hens 2002]; 0.028 mM for angiotensin (37°C) [Chen 2005]; 0.067 mM for angiotensin I (37°C) [Chen 2005]; 0.011 mM for [Phe9,Arg10]angiotensin I (37°C, pH 7.5, wild-type enzyme) [Naqvi 2005]; 0.014 mM for [Phe9,Arg10]angiotensin I (37°C, pH 7.5, mutant enzyme Y1096F) [Naqvi 2005]; 0.02 mM for [Phe9,Arg10]angiotensin I (37°C, pH 7.5, mutant enzyme R1098Q) [Naqvi 2005]; 0.025 mM for [Phe9,Arg10]angiotensin I (37°C, pH 7.5, mutant enzyme K1087A) [Naqvi 2005]; 0.032 mM for [Phe9]angiotensin I (37°C, pH 7.5, wild-type enzyme) [Naqvi 2005]
KM in Homo sapiens: 0.042 mM for [Phe9]angiotensin I (37°C, pH 7.5, mutant enzyme R1098Q) [Naqvi 2005]; 0.044 mM for [Arg10]angiotensin I (37°C, pH 7.5, wild-type enzyme) [Naqvi 2005]; 0.046 mM for [Arg10]angiotensin I (37°C, pH 7.5, mutant enzyme Y1096F) [Naqvi 2005]; 0.052 mM for angiotensin I (37°C, pH 7.5, wild-type enzyme) [Naqvi 2005]; 0.056 mM for [Phe9]angiotensin I (37°C, pH 7.5, mutant enzyme Y1096F) [Naqvi 2005]; 0.1 mM for angiotensin I (37°C, pH 7.5, mutant enzyme R1098Q) [Naqvi 2005]; 0.22 mM for [Arg10]angiotensin I (37°C, pH 7.5, mutant enzyme R1098Q) [Naqvi 2005]; 28.54 mM for 3-hydroxybutyryl-Gly-Gly-Gly (37°C) [Lam 2007]; 0.3 mM for benzyloxycarbonyl-Phe-His-Leu (37°C, pH 8.3, chimeric enzyme C583-623Ndom-ACE) [Woodman 2006]; 0.3 mM for benzyloxycarbonyl-Phe-His-Leu (37°C, pH 8.3, N-domain of tACE) [Woodman 2006]; 0.4 mM for benzyloxycarbonyl-Phe-His-Leu (37°C, pH 8.3, chimeric enzyme C1-163Ndom-ACE) [Woodman 2006]; 0.5 mM for hippuryl-His-Leu (37°C, pH 8.3, N-domain of tACE) [Woodman 2006]; 1.1 mM for hippuryl-His-Leu (37°C, pH 8.3, chimeric enzyme C1-163Ndom-ACE) [Woodman 2006]; 1.1 mM for hippuryl-His-Leu (37°C, pH 8.3, chimeric enzyme C583623Ndom-ACE) [Woodman 2006]; 1.1 mM for hippuryl-His-Leu (37°C, pH 8.3, tACE) [Woodman 2006]; 1.2 mM for benzyloxycarbonyl-Phe-His-Leu (37°C, pH 8.3, ACE) [Woodman 2006]; 2.7 mM for hippuryl-His-Leu (37°C, pH 8.3, chimeric enzyme C417-579Ndom-ACE) [Woodman 2006]; 2.8 mM for benzyloxycarbonyl-Phe-His-Leu (37°C, pH 8.3, chimeric enzyme C417579Ndom-ACE) [Woodman 2006]; 0.007 mM for amyloid beta-protein 1-42 [Zou 2007]; 0.0045 mM for Mca-RPPGFSAFK(Dnp)-OH (pH 7.4, 37°C) [Hocharoen 2013]; 0.012 mM for Abz-LFK(Dnp)-OH (pH 7.4, 37°C) [Hocharoen 2013]; 0.035 mM for Abz-SDK(Dnp)P-OH (pH 7.4, 37°C) [Hocharoen 2013]
kcat in Homo sapiens: 21.3 s-1 for Substance P (free acid, recombinant enzyme, and wild-type enzyme) [Wei 1991]; 320 s-1 for 2-furanacryloyl-Phe-Gly-Gly (recombinant enzyme) [Wei 1991]; 368 s-1 for 2-furanacryloyl-Phe-Gly-Gly (wild-type enzyme) [Wei 1991]; 408 s-1 for hippuryl-His-Leu (recombinant enzyme) [Wei 1991]; 414 s-1 for hippuryl-His-Leu (wild-type enzyme) [Wei 1991]; 76.7 s-1 for benzoyl-Gly-His-Leu [Stewart 1981]; 283 s-1 for benzoyl-Gly-Gly-Gly [Stewart 1981]; 383 s-1 for benzoyl-Gly-Phe-Arg [Stewart 1981]; Km-values for angiotensin I as a function of pH [Ehlers 1988]; 0.567 s-1 for neurotensin [Erdös 1985]; 3.75 s-1 for Substance P [Erdös 1985]; 8.33 s-1 for bradykinin [Erdös 1985]; 8.33 s-1 for angiotensin [Erdös 1985]; 11.7 s-1 for Leu5-enkephalin [Erdös 1985]; 58.3 s-1 for Met5-enkephalin [Erdös 1985]; 545 s-1 for hippuryl-His-Leu [Takada 1981]; 179 s-1 for furanacryloyl-L-Phe-Gly-Gly [Bull 1985]; turnover numbers of underglycosylated mutant enzymes [Gordon 2003]; 196 s-1 for hippuryl-His-Leu [Gordon 2003]; 0.06 s-1 for o-aminobenzoyl-TDK-(dinitrophenyl)-P-OH (pH 8.0, 37°C, C-domain) [Araujo 2000]; 0.1 s-1 for o-aminobenzoyl-SDK-(dinitrophenyl)-P-OH (pH 8.0, 37°C, C-domain) [Araujo 2000]; 0.2 s-1 for o-aminobenzoyl-TRK-(dinitrophenyl)-P-OH (pH 8.0, 37°C, C-domain) [Araujo 2000]; 0.3 s-1 for o-aminobenzoyl-GFSPFQQ-(N-2,4-dinitrophenyl)ethylenediamine (pH 8.0, 37°C, C-domain) [Araujo 2000]; 0.6 s-1 for o-aminobenzoyl-GFSPFQQ-(N-2,4-dinitrophenyl)ethylenediamine (pH 8.0, 37°C, N-domain) [Araujo 2000]; 0.8 s-1 for o-aminobenzoyl-GFSPFSQ-(N-2,4-dinitrophenyl)ethylenediamine (pH 8.0, 37°C, C-domain) [Araujo 2000]; 0.9 s-1 for o-aminobenzoyl-GFSPFRS-(N-2,4-dinitrophenyl)ethylenediamine (pH 8.0, 37°C, wild-type enzyme) [Araujo 2000]; 0.9 s-1 for o-aminobenzoyl-GFSPFRR-(N-2,4-dinitrophenyl)ethylenediamine (pH 8.0, 37°C, N-domain) [Araujo 2000]; 1 s-1 for o-aminobenzoyl-GFSPFRR-(N-2,4-dinitrophenyl)ethylenediamine (pH 8.0, 37°C, wild-type enzyme) [Araujo 2000]; 1 s-1 for o-aminobenzoyl-GFSPFRF-(N-2,4-dinitrophenyl)ethylenediamine (pH 8.0, 37°C, N-domain) [Araujo 2000]; 1 s-1 for o-aminobenzoyl-GFSPFAQ-(N-2,4-dinitrophenyl)ethylenediamine (pH 8.0, 37°C, N-domain) [Araujo 2000]; 1.01 s-1 for o-aminobenzoyl-YRK-(dinitrophenyl)-P-OH (pH 8.0, 37°C, wild-type enzyme) [Araujo 2000]; 1.1 s-1 for o-aminobenzoyl-TDK-(dinitrophenyl)-P-OH (pH 8.0, 37°C, N-domain) [Araujo 2000]; 1.3 s-1 for o-aminobenzoyl-GFSPFRS-(N-2,4-dinitrophenyl)ethylenediamine (pH 8.0, 37°C, N-domain) [Araujo 2000]
kcat in Homo sapiens: 1.4 s-1 for o-aminobenzoyl-GFSPFRF-(N-2,4-dinitrophenyl)ethylenediamine (pH 8.0, 37°C, C-domain) [Araujo 2000]; 1.4 s-1 for o-aminobenzoyl-GFSPFRR-(N-2,4-dinitrophenyl)ethylenediamine (pH 8.0, 37°C, C-domain) [Araujo 2000]; 1.8 s-1 for o-aminobenzoyl-GFSPFRN-(N-2,4-dinitrophenyl)ethylenediamine (pH 8.0, 37°C, wild-type enzyme) [Araujo 2000]; 2 s-1 for o-aminobenzoyl-GFSPFQQ-(N-2,4-dinitrophenyl)ethylenediamine (pH 8.0, 37°C, wild-type enzyme) [Araujo 2000]; 2 s-1 for o-aminobenzoyl-GFSPFSQ-(N-2,4-dinitrophenyl)ethylenediamine (pH 8.0, 37°C, wild-type enzyme) [Araujo 2000]; 2 s-1 for o-aminobenzoyl-GFSPFAQ-(N-2,4-dinitrophenyl)ethylenediamine (pH 8.0, 37°C, C-domain) [Araujo 2000]; 2.2 s-1 for o-aminobenzoyl-GFSPFRQ-(N-2,4-dinitrophenyl)ethylenediamine (pH 8.0, 37°C, wild-type enzyme) [Araujo 2000]; 2.2 s-1 for o-aminobenzoyl-GFSPFEQ-(N-2,4-dinitrophenyl)ethylenediamine (pH 8.0, 37°C, wild-type enzyme) [Araujo 2000]; 2.3 s-1 for o-aminobenzoyl-GFSPFSQ-(N-2,4-dinitrophenyl)ethylenediamine (pH 8.0, 37°C, N-domain) [Araujo 2000]; 2.4 s-1 for o-aminobenzoyl-GFSPFRS-(N-2,4-dinitrophenyl)ethylenediamine (pH 8.0, 37°C, C-domain) [Araujo 2000]; 2.4 s-1 for o-aminobenzoyl-GFSPFFQ-(N-2,4-dinitrophenyl)ethylenediamine (pH 8.0, 37°C, N-domain) [Araujo 2000]; 2.6 s-1 for o-aminobenzoyl-GFSPFRI-(N-2,4-dinitrophenyl)ethylenediamine (pH 8.0, 37°C, N-domain) [Araujo 2000]; 2.7 s-1 for o-aminobenzoyl-GFSPFRQ-(N-2,4-dinitrophenyl)ethylenediamine (pH 8.0, 37°C, N-domain) [Araujo 2000]; 2.9 s-1 for o-aminobenzoyl-GFSPFRI-(N-2,4-dinitrophenyl)ethylenediamine (pH 8.0, 37°C, C-domain) [Araujo 2000]; 3 s-1 for o-aminobenzoyl-GFSPFLQ-(N-2,4-dinitrophenyl)ethylenediamine (pH 8.0, 37°C, N-domain) [Araujo 2000]; 3.3 s-1 for o-aminobenzoyl-GFSPFAQ-(N-2,4-dinitrophenyl)ethylenediamine (pH 8.0, 37°C, wild-type enzyme) [Araujo 2000]; 3.3 s-1 for o-aminobenzoyl-GFSPFRN-(N-2,4-dinitrophenyl)ethylenediamine (pH 8.0, 37°C, C-domain) [Araujo 2000]; 3.4 s-1 for o-aminobenzoyl-GFSPFRA-(N-2,4-dinitrophenyl)ethylenediamine (pH 8.0, 37°C, N-domain) [Araujo 2000]; 3.7 s-1 for o-aminobenzoyl-GFSPFLQ-(N-2,4-dinitrophenyl)ethylenediamine (pH 8.0, 37°C, wild-type enzyme) [Araujo 2000]; 3.8 s-1 for o-aminobenzoyl-GFSPFRN-(N-2,4-dinitrophenyl)ethylenediamine (pH 8.0, 37°C, N-domain) [Araujo 2000]; 4.2 s-1 for o-aminobenzoyl-GFSPFRF-(N-2,4-dinitrophenyl)ethylenediamine (pH 8.0, 37°C, wild-type enzyme) [Araujo 2000]; 4.2 s-1 for o-aminobenzoyl-GFSPFRQ-(N-2,4-dinitrophenyl)ethylenediamine (pH 8.0, 37°C, C-domain) [Araujo 2000]
kcat in Homo sapiens: 4.8 s-1 for o-aminobenzoyl-GFSPFLQ-(N-2,4-dinitrophenyl)ethylenediamine (pH 8.0, 37°C, C-domain) [Araujo 2000]; 5 s-1 for o-aminobenzoyl-GFSPFRA-(N-2,4-dinitrophenyl)ethylenediamine (pH 8.0, 37°C, C-domain) [Araujo 2000]; 7 s-1 for o-aminobenzoyl-YDK-(dinitrophenyl)-P-OH (pH 8.0, 37°C, C-domain) [Araujo 2000]; 8.7 s-1 for o-aminobenzoyl-GFSPFRI-(N-2,4-dinitrophenyl)ethylenediamine (pH 8.0, 37°C, wild-type enzyme) [Araujo 2000]; 10.1 s-1 for o-aminobenzoyl-GFSPFFQ-(N-2,4-dinitrophenyl)ethylenediamine (pH 8.0, 37°C, wild-type enzyme) [Araujo 2000]; 10.4 s-1 for o-aminobenzoyl-GFSPFRA-(N-2,4-dinitrophenyl)ethylenediamine (pH 8.0, 37°C, wild-type enzyme) [Araujo 2000]; 12.6 s-1 for o-aminobenzoyl-GFSPFFQ-(N-2,4-dinitrophenyl)ethylenediamine (pH 8.0, 37°C, C-domain) [Araujo 2000]; 13.7 s-1 for o-aminobenzoyl-SRK-(dinitrophenyl)-P-OH (pH 8.0, 37°C, C-domain) [Araujo 2000]; 13.9 s-1 for o-aminobenzoyl-TRK-(dinitrophenyl)-P-OH (pH 8.0, 37°C, N-domain) [Araujo 2000]; 18.7 s-1 for o-aminobenzoyl-TDK-(dinitrophenyl)-P-OH (pH 8.0, 37°C, N-domain) [Araujo 2000]; 24.6 s-1 for o-aminobenzoyl-SDK-(dinitrophenyl)-P-OH (pH 8.0, 37°C, N-domain) [Araujo 2000]; 26.7 s-1 for o-aminobenzoyl-FRK-(dinitrophenyl)-P-OH (pH 8.0, 37°C, wild-type enzyme) [Araujo 2000]; 28.6 s-1 for o-aminobenzoyl-SRK-(dinitrophenyl)-P-OH (pH 8.0, 37°C, N-domain) [Araujo 2000]; 28.9 s-1 for o-aminobenzoyl-YDK-(dinitrophenyl)-P-OH (pH 8.0, 37°C, N-domain) [Araujo 2000]; 31 s-1 for o-aminobenzoyl-FDK-(dinitrophenyl)-P-OH (pH 8.0, 37°C, C-domain) [Araujo 2000]; 36.3 s-1 for o-aminobenzoyl-TDK-(dinitrophenyl)-P-OH (pH 8.0, 37°C, wild-type enzyme) [Araujo 2000]; 44.2 s-1 for o-aminobenzoyl-SDK-(dinitrophenyl)-P-OH (pH 8.0, 37°C, wild-type enzyme) [Araujo 2000]; 54.9 s-1 for o-aminobenzoyl-FRK-(dinitrophenyl)-P-OH (pH 8.0, 37°C, N-domain) [Araujo 2000]; 58.8 s-1 for o-aminobenzoyl-YRK-(dinitrophenyl)-P-OH (pH 8.0, 37°C, C-domain) [Araujo 2000]; 62.5 s-1 for o-aminobenzoyl-YDK-(dinitrophenyl)-P-OH (pH 8.0, 37°C, wild-type enzyme) [Araujo 2000]; 69.2 s-1 for o-aminobenzoyl-FRK-(dinitrophenyl)-P-OH (pH 8.0, 37°C, C-domain) [Araujo 2000]; 79 s-1 for o-aminobenzoyl-FDK-(dinitrophenyl)-P-OH (pH 8.0, 37°C, N-domain) [Araujo 2000]; 79.9 s-1 for o-aminobenzoyl-FDK-(dinitrophenyl)-P-OH (pH 8.0, 37°C, wild-type enzyme) [Araujo 2000]; 82 s-1 for o-aminobenzoyl-TRK-(dinitrophenyl)-P-OH (pH 8.0, 37°C, wild-type enzyme) [Araujo 2000]; 85.6 s-1 for o-aminobenzoyl-YRK-(dinitrophenyl)-P-OH (pH 8.0, 37°C, N-domain) [Araujo 2000]
kcat in Homo sapiens: 101.7 s-1 for o-aminobenzoyl-FDK-(dinitrophenyl)-P-OH (pH 8.0, 37°C, N-domain) [Araujo 2000]; 0.58 s-1 for angiotensin (37°C) [Chen 2005]; 8.7 s-1 for angiotensin I (37°C) [Chen 2005]; 6.5 s-1 for [Phe9,Arg10]angiotensin I (37°C, pH 7.5, mutant enzyme K1087A) [Naqvi 2005]; 52 s-1 for angiotensin I (37°C, pH 7.5, wild-type enzyme) [Naqvi 2005]; 57 s-1 for [Arg10]angiotensin I (37°C, pH 7.5, mutant enzyme Y1096F) [Naqvi 2005]; 60 s-1 for angiotensin I (37°C, pH 7.5, mutant enzyme R1098Q) [Naqvi 2005]; 100 s-1 for [Arg10]angiotensin I (37°C, pH 7.5, mutant enzyme R1098Q) [Naqvi 2005]; 110 s-1 for [Phe9]angiotensin I (37°C, pH 7.5, mutant enzyme Y1096F) [Naqvi 2005]; 220 s-1 for [Phe9,Arg10]angiotensin I (37°C, pH 7.5, mutant enzyme Y1096F) [Naqvi 2005]; 460 s-1 for [Arg10]angiotensin I (37°C, pH 7.5, wild-type enzyme) [Naqvi 2005]; 550 s-1 for [Phe9]angiotensin I (37°C, pH 7.5, wild-type enzyme) [Naqvi 2005]; 1400 s-1 for [Phe9,Arg10]angiotensin I (37°C, pH 7.5, wild-type enzyme) [Naqvi 2005]; 1500 s-1 for [Phe9]angiotensin I (37°C, pH 7.5, mutant enzyme R1098Q) [Naqvi 2005]; 1700 s-1 for [Phe9,Arg10]angiotensin I (37°C, pH 7.5, mutant enzyme R1098Q) [Naqvi 2005]; 2.1 s-1 for benzyloxycarbonyl-Phe-His-Leu (37°C, pH 8.3, ACE) [Woodman 2006]; 11.8 s-1 for hippuryl-His-Leu (37°C, pH 8.3, chimeric enzyme C417-579Ndom-ACE) [Woodman 2006]; 12.9 s-1 for hippuryl-His-Leu (37°C, pH 8.3, chimeric enzyme C583-623Ndom-ACE) [Woodman 2006]; 15.1 s-1 for hippuryl-His-Leu (37°C, pH 8.3, chimeric enzyme C1163Ndom-ACE) [Woodman 2006]; 24.5 s-1 for hippuryl-His-Leu (37°C, pH 8.3, tACE) [Woodman 2006]; 34.4 s-1 for benzyloxycarbonyl-Phe-His-Leu (37°C, pH 8.3, chimeric enzyme C417-579Ndom-ACE) [Woodman 2006]; 36.8 s-1 for benzyloxycarbonyl-Phe-His-Leu (37°C, pH 8.3, chimeric enzyme C583-623Ndom-ACE) [Woodman 2006]; 73.2 s-1 for benzyloxycarbonyl-Phe-His-Leu (37°C, pH 8.3, ACE) [Woodman 2006]; 97.5 s-1 for benzyloxycarbonyl-Phe-His-Leu (37°C, pH 8.3, chimeric enzyme C1-163Ndom-ACE) [Woodman 2006]; 128 s-1 for benzyloxycarbonyl-Phe-His-Leu (37°C, pH 8.3, N-domain of tACE) [Woodman 2006]; 262.5 s-1 for hippuryl-His-Leu (37°C, pH 8.3, N-domain of tACE) [Woodman 2006]; 4.2 s-1 for amyloid beta-protein 1-42 [Zou 2007]; 3 s-1 for Abz-SDK(Dnp)P-OH (pH 7.4, 37°C) [Hocharoen 2013]; 20.33 s-1 for Mca-RPPGFSAFK(Dnp)-OH (pH 7.4, 37°C) [Hocharoen 2013]; 23 s-1 for Abz-LFK(Dnp)-OH (pH 7.4, 37°C) [Hocharoen 2013]
Specific activity in Homo sapiens: 32 µmol/min/mg [Stewart 1981]; 40.6 µmol/min/mg [Ryan 1988]; 105 µmol/min/mg [Takeuchi 1989]; 43.8 µmol/min/mg [Miska 1988]; 10 µmol/min/mg [Sakharov 1987a]; 38 µmol/min/mg [Sakharov 1987b]; 88 µmol/min/mg (kidney) [Ehlers 1986]; 104 µmol/min/mg (lung) [Ehlers 1986]; 2.824 µmol/min/mg [Taira 1985]; 108 µmol/min/mg [Weare 1982]; 9.5 µmol/min/mg [Nishimura 1977]; 40 µmol/min/mg [Lanzillo 1980]; 30.7 µmol/min/mg (lung) [Baudin 1991]; ACE activities in serum from angioedema patients, overview [Bas 2010b]; ACE I/D polymorphism in relation to ACE serum activity, serum activity in U/l, overview [Bas 2010b]; ACE activity is higher in the patient group with alopecia areata compared to the control group [Namazi 2014]; 49.09 µmol/min/mg (pH 8.3, 37°C) [Lubbe 2022]
Function in Homo sapiens: the enzyme inhibition by angiotensin-converting enzyme inhibitors is inhibited by aspirin, which can cause therapeutic problems during application of both in treatment of heart failure patients. Angiotensin receptor blockers do not interfere with the bradykinin pathway, detailed overview [Levy 2010]; angiotensin-converting enzyme inhibitors treatment of myocardial infarction patients bears is asscoiated with increased mortality, the risk is also existent for renal failure patients, overview [Milonas 2010]; renal failure risks of angiotensin-converting-enzyme inhibitors, angiotensin II-receptor blockers, and aspirin for patients with diabetes, overview [LaMarr 2010]; malfunction (ACE induces angioedema, mainly mediated by bradykinin-induced activation of vascular bradykinin B2 receptors. Icatibant, a bradykinin B2 receptor antagonist, acts as therapeutic drug in treatment of ACE-induced angioedema) [Bas 2010a]; malfunction (ACE inhibitors can induce angioedema, overview. Polymorphism of ACE insertion/deletion and the bradykinin B2 receptor polymorphisms are not involved in the development of ACEi-induced angioedema, overview) [Bas 2010b]; metabolism (ACE is involved in the renin-angiotensin-aldosterone system, overview) [Hoover 2010]; malfunction (both angiotensin-converting enzyme inhibitors and angiotensin receptor blockers can slow the progression of diabetic nephropathy, overview) [Fried 2009]; malfunction (some genetic alleles predispose human individuals to hypertension and cardiac diseases, overview) [Algasham 2009]; physiological function (ACE limits the stimulation of bradykinin receptors by degrading bradykinin, functions of the bradykinin B2 receptor, B2R, signaling, overview. Interaction of B2R and ACE or allosteric transmission occurs on the plasma membrane surface) [Erdoes 2010]; physiological function (angiotensin I-converting enzyme, ACE, catalyzes the formation of vasoconstrictor, angiotensin II, and the inactivation of vasodilator, bradykinin) [Guang 2009b]; malfunction (the enzyme is involved in hypertension, enzyme inhibition by flaxseed, Linum usitatissimum seeds, peptides reduces hypertension) [Udenigwe 2010]; malfunction (polymorphisms in the neurokinin-2 receptor gene are associated with angiotensin-converting enzyme inhibitor-induced cough, overview) [Kim 2009a]; malfunction (clinical effects of calcium channel blocker and angiotensin converting enzyme inhibitor on endothelial function and arterial stiffness in patients with angina pectoris, overview) [Kim 2009b]

References:
[Wei 1991] Wei, L.; Alhenc-Gelas, F.; Soubrier, F.; Michaud, A.; Corvol, P.; Clauser, E. Expression and characterization of recombinant human angiotensin I-converting enzyme. Evidence for a C-terminal transmembrane anchor and for a proteolytic processing of the secreted recombinant and plasma enzymes (1991), J. Biol. Chem., 266, 5540-5546.
[Stewart 1981] Stewart, T.A.; Weare, J.A.; Erdös, E.G. Human peptidyl dipeptidase (converting enzyme, kininase II) (1981), Methods Enzymol., 80, 450-460.
[Ryan 1988] Ryan, J.W. Angiotensin-converting enzyme, dipeptidyl carboxypeptidase I, and its inhibitors (1988), Methods Enzymol., 163, 194-210.
[Takeuchi 1989] Takeuchi, K.; Shimizu, T.; Ohishi, N.; Seyama, Y.; Takaku, F.; Yotsumoto, H. Purification of human lung angiotensin-converting enzyme by high-performance liquid chromatography: properties and N-terminal amino acid sequence (1989), J. Biochem., 106, 442-445.
[Miska 1988] Miska, W.; Croseck, H.; Schill, W.B. Kininase II from human seminal plasma. Isolation and properties (1988), Biol. Chem. Hoppe-Seyler, 369, 493-496.
[Ehlers 1988] Ehlers, M.R.W.; Kirsch, R.E. Catalysis of angiotensin I hydrolysis by human angiotensin-converting enzyme: effect of chloride and pH (1988), Biochemistry, 27, 5538-5544.
[Sakharov 1987a] Sakharov, I.Y.; Danilov, S.M.; Sukhova, N.V. Isolation of human liver angiotensin-converting enzyme by chromatofocusing (1987), Anal. Biochem., 166, 14-17.
[Sakharov 1987b] Sakharov, I.Y.; Danilov, S.M.; Dukhanina, E.A. Affinity chromatography and some properties of the angiotensin-converting enzyme from human heart (1987), Biochim. Biophys. Acta, 923, 143-149.
[Ehlers 1986] Ehlers, M.R.W.; Maeder, D.L.; Kirsch, R.E. Rapid affinity chromatographic purification of human lung and kidney angiotensin-converting enzyme with the novel N-carboxyalkyl dipeptide inhibitor N-[1(S)-carboxy-5-aminopentyl]glycylglycine (1986), Biochim. Biophys. Acta, 883, 361-372.
[Erdös 1985] Erdös, E.G.; Skidgel, R.A. Structure and functions of human angiotensin I converting enzyme (kininase II) (1985), Biochem. Soc. Trans., 13, 42-44.
[Taira 1985] Taira, H.; Mizutani, S.; Kurauchi, O.; Narita, O.; Tomoda, Y. Rapid purification of human placental angiotensin I converting enzyme by captopril affinity chromatography (1985), J. Chromatogr., 339, 399-403.
[Weare 1982] Weare, J.A.; Gafford, J.T.; Lu, H.S.; Erdös, E.G. Purification of human kidney angiotensin I converting enzyme using reverse-immunoadsorption chromatography (1982), Anal. Biochem., 123, 310-319.
[Takada 1981] Takada, Y.; Hiwada, K.; Kokubu, T. Isolation and characterization of angiotensin converting enzyme from human kidney (1981), J. Biochem., 90, 1309-1319.
[Harris 1981] Harris, R.B.; Ohlsson, J.T.; Wilson, I.B. Purification of human serum angiotensin I-converting enzyme by affinity chromatography (1981), Anal. Biochem., 111, 227-234.
[Nishimura 1978] Nishimura, K.; Yoshida, N.; Hiwada, K.; Ueda, E.; Kokubu, T. Properties of three different forms of angiotensin I-converting enzyme from human lung (1978), Biochim. Biophys. Acta, 522, 229-237.
[Nishimura 1977] Nishimura, K.; Yoshida, N.; Hiwada, K.; Ueda, E.; Kokubu, T. Purification of angiotensin I-converting enzyme from human lung (1977), Biochim. Biophys. Acta, 483, 398-408.
[Lanzillo 1980] Lanzillo, J.J.; Polsky-Cynkin, R.; Fanburg, B.L. Large-scale purification of angiotensin I-converting enzyme from human plasma utilizing an immunoadsorbent affinity gel (1980), Anal. Biochem., 103, 400-407.
[Bull 1985] Bull, H.G.; Thornberry, N.A.; Cordes, E.H. Purification of angiotensin-converting enzyme from rabbit lung and human plasma by affinity chromatography (1985), J. Biol. Chem., 260, 2963-2972.
[Baudin 1991] Baudin, B.; Tahraoui, A.; Baumann, F.C.; Robic, D.; Drouet, L.; Legrand, Y. Purification and analysis of lung and plasma angiotensin I-converting enzyme by high-performance liquid chromatography (1991), Protein Expr. Purif., 2, 412-419.
[Gordon 2003] Gordon, K.; Redelinghuys, P.; Schwager, S.L.; Ehlers, M.R.; Papageorgiou, A.C.; Natesh, R.; Acharya, K.R.; Sturrock, E.D. Deglycosylation, processing and crystallization of human testis angiotensin-converting enzyme (2003), Biochem. J., 371, 437-442.
[Araujo 2000] Araujo, M.C.; Melo, R.L.; Cesari, M.H.; Juliano, M.A.; Juliano, L.; Carmona, A.K. Peptidase specificity characterization of C- and N-terminal catalytic sites of angiotensin I-converting enzyme (2000), Biochemistry, 39, 8519-8525.
[Hens 2002] Hens, K.; Vandingenen, A.; Macours, N.; Baggerman, G.; Karaoglanovic, A.C.; Schoofs, L.; De Loof, A.; Huybrechts, R. Characterization of four substrates emphasizes kinetic similarity between insect and human C-domain angiotensin-converting enzyme (2002), Eur. J. Biochem., 269, 3522-3530.
[Chen 2005] Chen, Z.; Tan, F.; Erdoes, E.G.; Deddish, P.A. Hydrolysis of angiotensin peptides by human angiotensin I-converting enzyme and the resensitization of B2 kinin receptors (2005), Hypertension, 46, 1368-1373.
[Naqvi 2005] Naqvi, N.; Liu, K.; Graham, R.M.; Husain, A. Molecular basis of exopeptidase activity in the C-terminal domain of human angiotensin I-converting enzyme: insights into the origins of its exopeptidase activity (2005), J. Biol. Chem., 280, 6669-6675.
[Lam 2007] Lam, L.H.; Shimamura, T.; Sakaguchi, K.; Noguchi, K.; Ishiyama, M.; Fujimura, Y.; Ukeda, H. Assay of angiotensin I-converting enzyme-inhibiting activity based on the detection of 3-hydroxybutyric acid (2007), Anal. Biochem., 364, 104-111.
[Woodman 2006] Woodman, Z.L.; Schwager, S.L.; Redelinghuys, P.; Chubb, A.J.; van der Merwe, E.L.; Ehlers, M.R.; Sturrock, E.D. Homologous substitution of ACE C-domain regions with N-domain sequences: effect on processing, shedding, and catalytic properties (2006), Biol. Chem., 387, 1043-1051.
[Zou 2007] Zou, K.; Yamaguchi, H.; Akatsu, H.; Sakamoto, T.; Ko, M.; Mizoguchi, K.; Gong, J.S.; Yu, W.; Yamamoto, T.; Kosaka, K.; Yanagisawa, K.; Michikawa, M. Angiotensin-converting enzyme converts amyloid beta-protein 1-42 (Abeta(1-42)) to Abeta(1-40), and its inhibition enhances brain Abeta deposition (2007), J. Neurosci., 27, 8628-8635.
[Levy 2010] Levy, P.D.; Nandyal, D.; Welch, R.D.; Sun, J.L.; Pieper, K.; Ghali, J.K.; Fonarow, G.C.; Gheorgiade, M.; OConnor, C.M. Does aspirin use adversely influence intermediate-term postdischarge outcomes for hospitalized patients who are treated with angiotensin-converting enzyme inhibitors or angiotensin receptor blockers? Organized Program to Facilitate Life-Saving Treatment in Hospitalized Patients with Heart Failure (OPTIMIZE-HF) (2010), Am. Heart J., 159, 222-230.e2.
[Milonas 2010] Milonas, C.; Jernberg, T.; Lindbaeck, J.; Agewall, S.; Wallentin, L.; Stenestrand, U.; Stenestrand, U. Effect of angiotensin-converting enzyme inhibition on one-year mortality and frequency of repeat acute myocardial infarction in patients with acute myocardial infarction (2010), Am. J. Cardiol., 105, 1229-1234.
[LaMarr 2010] LaMarr, B.; Valdez, C.; Driscoll, K.; Ryan, M. Influence of pharmacist intervention on prescribing of angiotensin-converting-enzyme inhibitors, angiotensin II-receptor blockers, and aspirin for diabetic patients (2010), Am. J. Health Syst. Pharm., 67, 290-294.
[Bas 2010a] Bas, M.; Greve, J.; Stelter, K.; Bier, H.; Stark, T.; Hoffmann, T.K.; Kojda, G. Therapeutic efficacy of icatibant in angioedema induced by angiotensin-converting enzyme inhibitors: a case series (2010), Ann. Emerg. Med., 56, 278-282.
[Bas 2010b] Bas, M.; Hoffmann, T.K.; Tiemann, B.; Dao, V.T.; Bantis, C.; Balz, V.; Schultz-Coulon, H.J.; Stark, T.; Schuler, P.; Greve, J.; Ivens, K.; Bier, H.; Kojda, G. Potential genetic risk factors in angiotensin-converting enzyme-inhibitor-induced angio-oedema (2010), Br. J. Clin. Pharmacol., 69, 179-186.
[Hoover 2010] Hoover, T.; Lippmann, M.; Grouzmann, E.; Marceau, F.; Herscu, P. Angiotensin converting enzyme inhibitor induced angio-oedema: a review of the pathophysiology and risk factors (2010), Clin. Exp. Allergy, 40, 50-61.
[Fried 2009] Fried, L.F.; Duckworth, W.; Zhang, J.H.; OConnor, T.; Brophy, M.; Emanuele, N.; Huang, G.D.; McCullough, P.A.; Palevsky, P.M.; Seliger, S.; Warren, S.R.; Peduzzi, P.; Peduzzi, P. Design of combination angiotensin receptor blocker and angiotensin-converting enzyme inhibitor for treatment of diabetic nephropathy (VA NEPHRON-D) (2009), Clin. J. Am. Soc. Nephrol., 4, 361-368.
[Algasham 2009] Algasham, A.; Ismail, H.; Dewaidar, M.; Settin, A.A. Methylenetetrahydrofolate reductase and angiotensin-converting enzyme gene polymorphisms among Saudi population from Qassim region (2009), Genet. Test. Mol. Biomarkers, 13, 817-820.
[Erdoes 2010] Erdoes, E.G.; Tan, F.; Skidgel, R.A. Angiotensin I-converting enzyme inhibitors are allosteric enhancers of kinin B1 and B2 receptor function (2010), Hypertension, 55, 214-220.
[Guang 2009b] Guang, C.; Phillips, R.D. Plant food-derived angiotensin I converting enzyme inhibitory peptides (2009), J. Agric. Food Chem., 57, 5113-5120.
[Udenigwe 2010] Udenigwe, C.C.; Aluko, R.E. Antioxidant and angiotensin converting enzyme-inhibitory properties of a flaxseed protein-derived high Fischer ratio peptide mixture (2010), J. Agric. Food Chem., 58, 4762-4768.
[Kim 2009a] Kim, T.B.; Oh, S.Y.; Park, H.K.; Jeon, S.G.; Chang, Y.S.; Lee, K.Y.; Cho, Y.S.; Chae, I.H.; Kim, Y.K.; Cho, S.H.; Moon, H.B.; Min, K.U.; Kim, Y.Y. Polymorphisms in the neurokinin-2 receptor gene are associated with angiotensin-converting enzyme inhibitor-induced cough (2009), J. Clin. Pharm. Ther., 34, 457-464.
[Kim 2009b] Kim, K.H.; Jeong, M.H.; Cho, S.H.; Moon, J.Y.; Hong, Y.J.; Park, H.W.; Kim, J.H.; Ahn, Y.; Cho, J.G.; Park, J.C.; Kang, J.C. Clinical effects of calcium channel blocker and Angiotensin converting enzyme inhibitor on endothelial function and arterial stiffness in patients with angina pectoris (2009), J. Korean Med. Sci., 24, 223-231.
[Namazi 2014] Namazi, M.; Ashraf, A.; Handjani, F.; Eftekhar, E.; Kalafi, A. Angiotensin converting enzyme activity in alopecia areata (2014), Enzyme Res., 2014, 694148.
[Hocharoen 2013] Hocharoen, L.; Joyner, J.C.; Cowan, J.A. N- versus C-domain selectivity of catalytic inactivation of human angiotensin converting enzyme by lisinopril-coupled transition metal chelates (2013), J. Med. Chem., 56, 9826-9836.
[Lubbe 2022] Lubbe, L.; Sewell, B.T.; Woodward, J.D.; Sturrock, E.D. Cryo-EM reveals mechanisms of angiotensin I-converting enzyme allostery and dimerization (2022), EMBO J., 41, e110550 .